Organism: Xylella fastidiosa (strain M23)

Sub-pathway: agmatine from L-arginine
Step 1 of 1: Biosynthetic arginine decarboxylase, gene speA (XfasM23_0106), UniProt B2I6M1, EC 4.1.1.19
  L-arginine + H(+) = agmatine + CO2 [RHEA:17641]
  Cofactors: Mg(2+), pyridoxal 5'-phosphate
  Evidence for the pathway: by sequence model

Pathway: agmatine biosynthesis (amine and polyamine biosynthesis) in Xylella fastidiosa (strain M23).
